Pathway figure: mTOR Signaling at the Crossroad between Metazoan Regeneration and Human Diseases
Paper: mTOR Signaling at the Crossroad between Metazoan Regeneration and Human Diseases. Yasmine Lund-Ricard, et al. Int J Mol Sci. 2020 Apr;21(8):2718. PMC7216262, F2
Text mining of the figure suggests these Homo sapiens genes: WNT1, WNT5A, WNT6, WNT7A, WNT8A, WNT8B, WNT10B, WNT2B, WNT16, WNT2, WNT3, WNT7B, WNT11, WNT9A, WNT9B, WNT4, WNT10A, WNT5B, WNT3A, AKT2, AKT3, AKT1, SPAAR

Caption: This figure illustrates the ways in which activity from the mTOR signaling pathway contributes to appendage (a) or muscle regeneration (b,c): (a) Concerning appendage regeneration, the Wnt/β-catenin pathway and insulin-like growth factor (IGF-1) activate mTORC1. This activity leads to the wound covering, blastema formation and regenerative outgrowth of the appendage. (b) During muscle regeneration, mTORC1 activity is necessary for myofiber growth but not myogenesis. mTORC1 inhibition by rapamycin treatment inhibits regeneration whereas the leucine amino acid, insulin-like growth factor 1 or Akt activity contribute to mTORC1-mediated muscle regeneration. SPAR regulatory protein (small regulatory polypeptide of amino acid response) can inhibit mTORC1 activity and hinder muscle regeneration. (c) mTORC1 signaling is necessary for muscle regeneration in the injured limb and to induce a Galert state in the contralateral limb. The Galert cells enter the cell cycle more rapidly and show an increase in size compared to quiescent satellite cells.
